D-glucose:NAD+ 1-oxidoreductase
KEGG reaction R00300

## Equation
D-Glucose + NAD+ <=> D-Glucono-1,5-lactone + NADH + H+

## Compounds
NAD+ (C00003, C21H28N7O14P2)
NADH (C00004, C21H29N7O14P2)
D-Glucose (C00031, C6H12O6)
H+ (C00080, H)
D-Glucono-1,5-lactone (C00198, C6H10O6)

## Substrate-product pairs
NAD+ / NADH (RC00001)
D-Glucose / D-Glucono-1,5-lactone (RC00066)

## Enzymes
glucose 1-dehydrogenase (NAD+) (EC 1.1.1.118)
aldose 1-dehydrogenase (NAD+) (EC 1.1.1.121)

## Cross-references
RHEA: 14296
